# (E)-1-(Glutathione-S-yl)-omega-(methylthio)pentylhydroximate
KEGG compound C23236

[Pathways]
  Glucosinolate biosynthesis (map00966)
  Biosynthesis of secondary metabolites (map01110)
